Byakangelicol
KEGG compound C16925

[Properties]
* Formula: C17H16O6
* Exact mass: 316.0947
* Mol weight: 316.30

[Cross-references]
* CAS: 26091-79-2
* PubChem: 96023417
* ChEBI: 80800
* J-GLOBAL: J16.924B
